Category: Congenital reticular ichthyosiform erythroderma
Organism: Homo sapiens
Source: DisGeNet, disease

Members (2):
1. KRT1, KRT10